Terpenoid biosynthesis in Mentha aquatica (Water mint)

Class: Secondary metabolite biosynthesis

Member: R-linalool synthase, chloroplastic, UniProt Q8H2B4, EC 4.2.3.26
  (2E)-geranyl diphosphate + H2O = (R)-linalool + diphosphate [RHEA:15809] PMID:12176064
  Cofactors: Mg(2+), Mn(2+)
  Location: Plastid, chloroplast
